Endoplasmic reticulum membrane complex, EMC9 variant
Organism: Homo sapiens
Complex Portal accession: CPX-5881
Also called: ER membrane protein complex; EMC protein complex
Assembly: Heterononamer

Insertase complex required for the post-translational integration of tail-anchored proteins and co-translational insertion of some multi-pass membrane proteins into the endoplasmic reticulum membrane. The complex reduces the energetic cost of insertion by inducing a local thinning of the membrane by approximately 10A, thus decreasing the distance that a substrate's soluble lumenal domain must travel through the hydrophobic bilayer, and also by creating a positively charged patch in the bilayer.

Properties: The EMC extends approximately 200 x 70 x 100 A and has a membrane spanning region composed of twelve hydrophobic transmembrane helices, nine of which form the central ordered core; a basket-shaped hydrophobic vestibule cytosolic region anchored by EMC2 and 9; and an L-shaped lumenal region comprised of EMC1, 4, 7, and 10. The ECM2-9 vestibule can bind to a substrate's transmembrane domain and leads to a lumenally-sealed, lipid-exposed intramembrane groove formed by EMC1, 3, 5 and 6.

Gene Ontology: endoplasmic reticulum membrane (GO:0005789); membrane insertase activity (GO:0032977); ER membrane protein complex (GO:0072546); tail-anchored membrane protein insertion into ER membrane (GO:0071816); protein insertion into ER membrane by stop-transfer membrane-anchor sequence (GO:0045050)

Components:
- EMC2 (ER membrane protein complex subunit 2, UniProt Q15006), 1 copy
- EMC4 (ER membrane protein complex subunit 4, UniProt Q5J8M3), 1 copy
- EMC10 (ER membrane protein complex subunit 10, UniProt Q5UCC4), 1 copy
- MMGT1 (ER membrane protein complex subunit 5, UniProt Q8N4V1), 1 copy
- EMC1 (ER membrane protein complex subunit 1, UniProt Q8N766), 1 copy
- EMC6 (ER membrane protein complex subunit 6, UniProt Q9BV81), 1 copy
- EMC7 (Endoplasmic reticulum membrane protein complex subunit 7, UniProt Q9NPA0), 1 copy
- EMC3 (ER membrane protein complex subunit 3, UniProt Q9P0I2), 1 copy
- EMC9 (ER membrane protein complex subunit 9, UniProt Q9Y3B6), 1 copy

PDB structures: 6Y4L
Evidence: biological system reconstruction evidence based on paralogy evidence used in manual assertion (ECO:0005546)
References: PMID 29242231, PMID 32459176, PMID 32439656